Organism: Caenorhabditis elegans

Ligands in cell-cell communication lists:
1. dbl-1 (Protein dbl-1): listed by Armingol 2022; TGF-B signaling; secreted; BMP5 to TGF-B-R; literature supported

Receptor: lon-2